XBP1 (X-box binding protein 1)
Homo sapiens, OmniPath curated transcription factor targets

Targets, with the resources that list them (20):
- CCL2 (C-C motif chemokine ligand 2): CollecTRI, CytReg, DoRothEA, TRRUST; PMID 16931790
- CEBPZ (CCAAT enhancer binding protein zeta): KEGG
- CXCL8 (C-X-C motif chemokine ligand 8): CollecTRI, CytReg, DoRothEA, TRRUST; PMID 16931790
- DDIT3 (DNA damage inducible transcript 3): CollecTRI, DoRothEA, ExTRI, KEGG, KEGG-MEDICUS, NTNU.Curated, TRRUST; PMID 16757577, 17455323
- EDEM2 (ER degradation enhancing alpha-mannosidase like protein 2): CollecTRI, DoRothEA, TRRUST; PMID 15579471
- ERN1 (endoplasmic reticulum to nucleus signaling 1): CollecTRI, DoRothEA, TRRUST; PMID 20513357
- ERP29 (endoplasmic reticulum protein 29): CollecTRI, DoRothEA, GEREDB, TRRUST; PMID 19265690
- ESR1 (estrogen receptor 1): CollecTRI, DoRothEA, GEREDB, TRRUST; PMID 12954762, 15487507, 15882996
- GAD1 (glutamate decarboxylase 1): CollecTRI, DoRothEA, TRRUST; PMID 18335162
- HSPA1A (heat shock protein family A (Hsp70) member 1A): CollecTRI, DoRothEA, TRRUST; PMID 17404501
- HSPA5 (heat shock protein family A (Hsp70) member 5): CollecTRI, DoRothEA, ExTRI, GEREDB, GOA, TRRUST; PMID 11779464, 12713871, 14718536, 17612505, 18528784, 19237191, 20165829, 20170659
- IL6 (interleukin 6): CollecTRI, CytReg, DoRothEA, ExTRI, GEREDB, TRRUST; PMID 10375612, 12612580, 16931790
- NOS2 (nitric oxide synthase 2): CollecTRI, DoRothEA, ExTRI, GEREDB, TRRUST; PMID 20637858
- NPPB (natriuretic peptide B): CollecTRI, DoRothEA, ExTRI, SIGNOR, TRRUST; PMID 20170659
- PRNP (prion protein (Kanno blood group)): CollecTRI, DoRothEA, JASPAR, TRRUST; PMID 23737521
- PTGER4 (prostaglandin E receptor 4): CollecTRI, DoRothEA, TRRUST; PMID 23300802
- SOD2 (superoxide dismutase 2): CollecTRI, DoRothEA, TRRUST; PMID 17192397
- VEGFA (vascular endothelial growth factor A): CollecTRI, DoRothEA, ExTRI, GEREDB, NTNU.Curated, TRRUST; PMID 20221394, 20824063
- WFS1 (wolframin ER transmembrane glycoprotein): CollecTRI, DoRothEA, ExTRI, TRRUST; PMID 16539657, 16950141
- ZHX2 (zinc fingers and homeoboxes 2): CollecTRI, DoRothEA, TRRUST; PMID 22078940
